Biosynthesis of JA, major enzymes involved and mutants in the pathway
Functional Analysis of Jasmonates in Rice through Mutant Approaches. Rohit Dhakarey, et al. Plants (Basel). 2016 Mar;5(1):15. PMC4844424, F1

Biosynthesis of JA, major enzymes involved and mutants in the pathway. The biosynthesis occurs in chloroplasts (green) and peroxisomes (brown). In brief, after cleavage of linolenic acid from a membrane lipid it is converted to OPDA in three enzymatic steps. OPDA is a functional signaling compound but can be transported to peroxisomes specifically where it is further metabolized to JA by the action of OPR and subsequent β-oxidation steps. For further explanation, refer to the text. Mutant names are shown in light blue boxes. Extra glume 1 (eg1) is a mutant of a plastidic lipase involved in flower specific JA synthesis. OsHI-LOX antisense plants were found to be impaired in JA-dependent insect responses. A mutant of OsAOS1, coleoptile photomorphogenesis 1 (cpm1), was isolated as photomorphogenic rice mutant like hebiba and cpm2, which are mutated in OsAOC. OsOPR7 carries a point-mutation in unclosed glumes (ucgl). Abbreviations: 13-LOX: 13-lipoxygenase, 13-HPOT: (13S)-hydroperoxyoctadecatrienoic, 13-AOS: 13-allene oxide synthase, AOC: allene oxide cyclase, 12-OPDA: 12-oxo-phytodienoic acid, OPR: OPDA reductase, OPC-8:0: 3-oxo-2(2’(Z)-pentenyl)-cyclopentane-1-octanoic acid.

Text mining of the figure suggests these Homo sapiens genes: MED28
